MNXR148180: [glutamine synthetase] adenylyltransferase

Reaction: diphosphate (MNXM11) + L-tyrosine-O-adenyl residue (MNXM728692) = ATP (MNXM3) + [L-Glutamate:ammonia ligase (ADP-forming)] (MNXM96102)
Not balanced or not checked.
Compounds:
- diphosphate (MNXM11; chebi:33019), HO7P2, charge -3, SMILES [H]OP(=O)([O-])OP(=O)([O-])[O-]
- L-tyrosine-O-adenyl residue (MNXM728692; chebi:83624), C19H20N6O8P*2, charge -1, SMILES [*]N[C@@H](CC1=CC=C(OP(=O)([O-])OC[C@H]2O[C@@H](N3C=NC4=C(N)N=CN=C43)[C@H](O)[C@@H]2O)C=C1)C([*])=O
- ATP (MNXM3; chebi:30616), C10H12N5O13P3, charge -4, SMILES NC1=NC=NC2=C1N=CN2[C@@H]1O[C@H](COP(=O)([O-])OP(=O)([O-])OP(=O)([O-])[O-])[C@@H](O)[C@H]1O
- [L-Glutamate:ammonia ligase (ADP-forming)] (MNXM96102; keggC:C01281), C10H10N2O3*2, charge 0, SMILES [*]NC(=O)[C@H](CC1=CC=C(O)C=C1)NC([*])=O
EC numbers: 2.7.7.42 ([glutamine synthetase] adenylyltransferase)

The same reaction in each source database:
- MetaCyc GSADENYLATION-RXN: a [glutamine-synthetase]-L-tyrosine + ATP => a [glutamine synthetase]-O4-(5'-adenylyl)-L-tyrosine + diphosphate
